Curated chemical-gene interactions, Comparative Toxicogenomics Database
Organism: Oryzias latipes

The compound results in increased expression of mRNA:
- ESR1, VTG1, VTG2 (PMID 15820104)

Compound: 3,5-dihydroxy-4'-methoxystilbene (MeSH C439024)
